Sodium/potassium-transporting ATPase subunit beta-2 (gene ATP1B2, UniProt Q28030, BMDBP01031)

Organism: Bos taurus
Type: enzyme
General function: Involved in potassium ion binding
Specific function: This is the non-catalytic component of the active enzyme, which catalyzes the hydrolysis of ATP coupled with the exchange of Na(+) and K(+) ions across the plasma membrane. The exact function of the beta-2 subunit is not known.; FUNCTION: Mediates cell adhesion of neurons and astrocytes, and promotes neurite outgrowth.

Pathways:
Gastric Acid Production (SMP0119381); Kidney Function (SMP0119376); Trehalose Degradation (SMP0087263)

Associated metabolites:
Potassium; Sodium